EC 2.7.10.1: receptor protein-tyrosine kinase (BRENDA) (part 3 of 17)

Sibley, E.; Kastelic, T.; Kelly, T.J.; Lane, M.D. Characterization of the mouse insulin receptor gene promoter (1989), Proc. Natl. Acad. Sci. USA, 86, 9732-9736.
Organisms: Mus musculus
Protein: Insr (P15208)
Names used: insulin receptor

Klein, R.; Conway, D.; Parada, L.F.; Barbacid, M. The trkB tyrosine protein kinase gene codes for a second neurogenic receptor that lacks the catalytic kinase domain (1990), Cell, 61, 647-656.
Organisms: Mus musculus
Protein: Ntrk2 (P15209)
Names used: BDNF/NT-3 growth factors receptor

Klein, R.; Parada, L.F.; Coulier, F.; Barbacid, M. trkB, a novel tyrosine protein kinase receptor expressed during mouse neural development (1989), EMBO J., 8, 3701-3709.
Organisms: Mus musculus
Protein: Ntrk2 (P15209)
Natural substrates and products: trkB may code for a cell surface receptor involved in neurogenesis
Source tissue: brain (preferentially expressed in brain); central nervous system; cranial ganglion; embryo (mid and late gestation embryos); lung; muscle; ovary; peripheral nervous system; spinal cord; spinal ganglion; trunk (paravertebral trunk of the sympathetic nervous system)
Names used: BDNF/NT-3 growth factors receptor

Ninkina, N.; Grashchuck, M.; Buchman, V.L.; Davies, A.M. TrkB variants with deletions in the leucine-rich motifs of the extracellular domain (1997), J. Biol. Chem., 272, 13019-13025.
Organisms: Mus musculus
Protein: Ntrk2 (P15209)
Cloning: leucine-rich motifs in TrkB are essential for ligand binding and signaling
Names used: BDNF/NT-3 growth factors receptor

Soppet, D.; Escandon, E.; Maragos, J.; Middlemas, D.S.; Reid, S.W.; Blair, J.; Burton, L.E.; Stanton, B.R.; Kaplan, D.R.; Hunter, T.; et al. The neurotrophic factors brain-derived neurotrophic factor and neurotrophin-3 are ligands for the trkB tyrosine kinase receptor (1991), Cell, 65, 895-903.
Organisms: Mus musculus
Protein: Ntrk2 (P15209)
Source tissue: cell culture NIH 3T3 cells
Names used: BDNF/NT-3 growth factors receptor

Chan, A.M.; King, H.W.; Deakin, E.A.; Tempest, P.R.; Hilkens, J.; Kroezen, V.; Edwards, D.R.; Wills, A.J.; Brookes, P.; Cooper, C.S. Characterization of the mouse met proto-oncogene (1988), Oncogene, 2, 593-599.
Organisms: Mus musculus
Protein: Met (P16056)
Localisation: membrane
Cloning: gene is located on chromosome 6
Names used: hepatocyte growth factor receptor

Wilks, A.F.; Kurban, R.R.; Hovens, C.M.; Ralph, S.J. The application of the polymerase chain reaction to cloning members of the protein tyrosine kinase family (1989), Gene, 85, 67-74.
Organisms: Mus musculus
Protein: Met (P16056), Igf1r (Q60751)
Cloning: application of the polymerase chain reaction to cloning
Names used: hepatocyte growth factor receptor; insulin-like growth factor I receptor

Harada, T.; Saito, H.; Kouhara, H.; Kurebayashi, S.; Kasayama, S.; Terakawa, N.; Kishimoto, T.; Sato, B. Murine fibroblast growth factor receptor 1 gene generates multiple messenger RNAs containing two open reading frames via alternative splicing (1994), Biochem. Biophys. Res. Commun., 205, 1057-1063.
Organisms: Mus musculus
Protein: Fgfr1 (P16092)
Cloning: fibroblast growth factor receptor 1 gene generates multiple messenger RNAs containing two open reading frames via alternative splicing
Names used: basic fibroblast growth factor receptor 1

Kouhara, H.; Kasayama, S.; Saito, H.; Matsumoto, K.; Sato, B. Expression cDNA cloning of fibroblast growth factor (FGF) receptor in mouse breast cancer cells: a variant form in FGF-responsive transformed cells (1991), Biochem. Biophys. Res. Commun., 176, 31-37.
Organisms: Mus musculus
Protein: Fgfr1 (P16092)
Source tissue: cell culture (breast cancer cells SC-3)
Names used: basic fibroblast growth factor receptor 1

Mansukhani, A.; Moscatelli, D.; Talarico, D.; Levytska, V.; Basilico, C. A murine fibroblast growth factor (FGF) receptor expressed in CHO cells is activated by basic FGF and Kaposi FGF (1990), Proc. Natl. Acad. Sci. USA, 87, 4378-4382.
Organisms: Mus musculus
Protein: Fgfr1 (P16092)
Cloning: expression in CHO cells
Names used: basic fibroblast growth factor receptor 1

Reid, H.H.; Wilks, A.F.; Bernard, O. Two forms of the basic fibroblast growth factor receptor-like mRNA are expressed in the developing mouse brain (1990), Proc. Natl. Acad. Sci. USA, 87, 1596-1600.
Organisms: Mus musculus
Protein: Fgfr1 (P16092)
Source tissue: brain; embryo (neuroepithelium of the neural tube of 10-day-old mouse embryos); neuroepithelium (of the neural tube of 10-day-old embryos)
Names used: basic fibroblast growth factor receptor 1

Safran, A.; Avivi, A.; Orr-Urtereger, A.; Neufeld, G.; Lonai, P.; Givol, D.; Yarden, Y. The murine flg gene encodes a receptor for fibroblast growth factor (1990), Oncogene, 5, 635-643.
Organisms: Mus musculus
Protein: Fgfr1 (P16092)
Localisation: membrane (transmembrane enzyme)
Source tissue: endothelial cell
Names used: basic fibroblast growth factor receptor 1

Claesson-Welsh, L.; Eriksson, A.; Westermark, B.; Heldin, C.H. cDNA cloning and expression of the human A-type platelet-derived growth factor (PDGF) receptor establishes structural similarity to the B-type PDGF receptor (1989), Proc. Natl. Acad. Sci. USA, 86, 4917-4921.
Organisms: Homo sapiens
Protein: PDGFRA (P16234)
Cloning: expression in CHO cells
Names used: A-type platelet-derived growth factor receptor; alpha platelet-derived growth factor receptor

Kawagishi, J.; Kumabe, T.; Yoshimoto, T.; Yamamoto, T. Structure, organization, and transcription units of the human alpha-platelet-derived growth factor receptor gene, PDGFRA (1995), Genomics, 30, 224-232.
Organisms: Homo sapiens
Protein: PDGFRA (P16234)
Names used: A-type platelet-derived growth factor receptor

Matsui, T.; Heidaran, M.; Miki, T.; Popescu, N.; La Rochelle, W.; Kraus, M.; Pierce, J.; Aaronson, S. Isolation of a novel receptor cDNA establishes the existence of two PDGF receptor genes (1989), Science, 243, 800-804.
Organisms: Homo sapiens
Protein: PDGFRA (P16234)
Cloning: expression in CHO cells; PDGF receptor gene is localized to chromosome 4q11-4q12
Names used: A-type platelet-derived growth factor receptor

Pasquale, E.B. A distinctive family of embryonic protein-tyrosine kinase receptors (1990), Proc. Natl. Acad. Sci. USA, 87, 5812-5816.
Organisms: Gallus gallus
Protein: FGFR3 (P18460), FGFR2 (P18461)
Source tissue: embryo
Names used: tyrosine kinase receptor CEK2; tyrosine kinase receptor CEK3

Sprenger, F.; Stevens, L.M.; Nusslein-Volhard, C. The Drosophila gene torso encodes a putative receptor tyrosine kinase (1989), Nature, 338, 478-483.
Organisms: Drosophila melanogaster
Protein: tor (P18475)
Source tissue: embryo (spatial restriction of torso activity results from a localized activation of the torso protein at the anterior and posterior egg pole)
Names used: tyrosine-protein kinase receptor torso

Sprenger, F.; Trosclair, M.M.; Morrison, D.K. Biochemical analysis of torso and D-raf during Drosophila embryogenesis: implications for terminal signal transduction (1993), Mol. Cell. Biol., 13, 1163-1172.
Organisms: Drosophila melanogaster
Protein: tor (P18475)
Natural substrates and products: determination of anterior and posterior terminal structures of Drosophila embryos requires activation of two genes encoding putative protein kinases, torso and D-raf
Source tissue: embryo
Names used: tyrosine-protein kinase receptor torso

Herren, B.; Weyer, K.A.; Rouge, M.; Lotscher, P.; Pech, M. Conservation in sequence and affinity of human and rodent PDGF ligands and receptors (1993), Biochim. Biophys. Acta, 1173, 294-302.
Organisms: Rattus norvegicus
Protein: Pdgfra (P20786)
Names used: alpha platelet-derived growth factor receptor

Lee, K.H.; Bowen-Pope, D.F.; Reed, R.R. Isolation and characterization of the alpha platelet-derived growth factor receptor from rat olfactory epithelium (1990), Mol. Cell. Biol., 10, 2237-2246.
Organisms: Rattus norvegicus
Protein: Pdgfra (P20786)
Natural substrates and products: enzyme is involved in glial cell generation
Source tissue: olfactory bulb; olfactory epithelium
Names used: alpha platelet-derived growth factor receptor

Michael, W.M.; Bowtell, D.D.; Rubin, G.M. Comparison of the sevenless genes of Drosophila virilis and Drosophila melanogaster (1990), Proc. Natl. Acad. Sci. USA, 87, 5351-5353.
Organisms: Drosophila virilis
Protein: sev (P20806)
Natural substrates and products: enzyme is required for normal eye development
Localisation: membrane (transmembrane enzyme)
Names used: sevenless protein

Hirai, H.; Maru, Y.; Hagiwara, K.; Nishida, J.; Takaku, F. A novel putative tyrosine kinase receptor encoded by the eph gene (1987), Science, 238, 1717-1720.
Organisms: Homo sapiens
Protein: EPHA1 (P21709)
Natural substrates and products: ephrin type-A receptor 1 may be involved in the neoplastic process of some tumors
Variants: ephrin type-A receptor 1 may be involved in the neoplastic process of some tumors
Names used: ephrin type-A receptor 1

Owshalimpur, D.; Kelley, M.J. Genomic structure of the EPHA1 receptor tyrosine kinase gene (1999), Mol. Cell. Probes, 13, 169-173.
Organisms: Homo sapiens
Protein: EPHA1 (P21709)
Cloning: gene contains 18 exons
Names used: EPHA1 receptor tyrosine kinase; ephrin type-A receptor 1

Dell, K.R.; Williams, L.T. A novel form of fibroblast growth factor receptor 2. Alternative splicing of the third immunoglobulin-like domain confers ligand binding specificity (1992), J. Biol. Chem., 267, 21225-21229.
Organisms: Homo sapiens
Protein: FGFR2 (P21802)
Substrates and products: alternative splicing of the FGFR2 gene in the region encoding the carboxyl-terminal half of the third immunoglobulin domain determines the ligand specificity of this group of receptors
Cloning: isolation of cDNA
Names used: FGFR2; fibroblast growth factor receptor 2

Hattori, Y.; Odagiri, H.; Nakatani, H.; Miyagawa, K.; Naito, K.; Sakamoto, H.; Katoh, O.; Yoshida, T.; Sugimura, T.; Terada, M. K-sam, an amplified gene in stomach cancer, is a member of the heparin-binding growth factor receptor genes (1990), Proc. Natl. Acad. Sci. USA, 87, 5983-5987.
Organisms: Homo sapiens
Protein: FGFR2 (P21802)
Source tissue: cell culture (gene is amplified in stomach cancer-derived cell line, KATO-III); germ cell cancer cell; KATO-III cell (the gene is amplified in stomach cancer-derived cell line KATO-III); small cell lung cancer cell; stomach (gene is amplified in stomach cancer-derived cell line, KATO-III)
Names used: fibroblast growth factor receptor 2

Houssaint, E.; Blanquet, P.R.; Champion-Arnaud, P.; Gesnel, M.C.; Torriglia, A.; Courtois, Y.; Breathnach, R. Related fibroblast growth factor receptor genes exist in the human genome (1990), Proc. Natl. Acad. Sci. USA, 87, 8180-8184.
Organisms: Homo sapiens
Protein: FGFR2 (P21802)
Cloning: overexpression of the TK14 protein by transfection of COS-1 cells with the corresponding cDNA in a simian virus 40-based expression vector
Names used: fibroblast growth factor receptor 2; receptor-like protein-tyrosine kinase TK14

Jabs, E.W.; Li, X.; Scott, A.F.; Meyers, G.; Chen, W.; Eccles, M.; Mao, J.I.; Charnas, L.R.; Jackson, C.E.; Jaye, M. Jackson-Weiss and Crouzon syndromes are allelic with mutations in fibroblast growth factor receptor 2 (1994), Nat. Genet., 8, 275-279.
Organisms: Homo sapiens
Protein: FGFR2 (P21802)
Natural substrates and products: Jackson-Weiss syndrome and Crouzon syndrome are allelic with mutations in fibroblast growth factor receptor 2
Variants: Jackson-Weiss syndrome and Crouzon syndrome are allelic with mutations in fibroblast growth factor receptor 2
Names used: FGFR2; fibroblast growth factor receptor 2

Katoh, M.; Hattori, Y.; Sasaki, H.; Tanaka, M.; Sugano, K.; Yazaki, Y.; Sugimura, T.; Terada, M. K-sam gene encodes secreted as well as transmembrane receptor tyrosine kinase (1992), Proc. Natl. Acad. Sci. USA, 89, 2960-2964.
Organisms: Homo sapiens
Protein: FGFR2 (P21802)
Source tissue: cell culture (gene is amplified in stomach cancer-derived cell line, KATO-III); germ cell cancer cell; KATO-III cell (the gene is amplified in stomach cancer-derived cell line KATO-III); small cell lung cancer cell; stomach (gene is amplified in stomach cancer-derived cell line, KATO-III)
Cloning: the K-sam gene expresses multiple sizes of mRNAs in brain tissue, the immature teratoma cell line NCC-IT, and KATO-III. There are at least four classes of K-sam mRNAs
Names used: fibroblast growth factor receptor 2

Lajeunie, E.; Ma, H.W.; Bonaventure, J.; Munnich, A.; Le Merrer, M.; Renier, D. FGFR2 mutations in Pfeiffer syndrome (1995), Nat. Genet., 9, 108.
Organisms: Homo sapiens
Protein: FGFR2 (P21802)
Natural substrates and products: FGFR2 mutations in Pfeiffer syndrome
Variants: FGFR2 mutations in Pfeiffer syndrome
Names used: fibroblast growth factor receptor 2

Mathijssen, I.M.; Vaandrager, J.M.; Hoogeboom, A.J.; Hesseling-Janssen, A.L.; van den Ouweland, A.M. Pfeiffer's syndrome resulting from an S351C mutation in the fibroblast growth factor receptor-2 gene (1998), J. Craniofac. Surg., 9, 207-209.
Organisms: Homo sapiens
Protein: FGFR2 (P21802)
Variants: Pfeiffer's syndrome results from an S351C mutation in the fibroblast growth factor receptor-2 gene
Names used: fibroblast growth factor receptor 2

Meyers, G.A.; Day, D.; Goldberg, R.; Daentl, D.L.; Przylepa, K.A.; Abrams, L.J.; Graham, J.M., Jr.; Feingold, M.; Moeschler, J.B.; Rawnsley, E.; Scott, A.F.; Jabs, E.W. FGFR2 Exon IIIa and IIIc mutations in Crouzon, Jackson-Weiss, and Pfeiffer syndromes: evidence for missense changes, insertions, and a deletion due to alternative RNA splicing (1996), Am. J. Hum. Genet., 58, 491-498.
Organisms: Homo sapiens
Protein: FGFR2 (P21802)
Variants: FGFR2 exon IIIa and IIIc mutations in Crouzon, Jackson-Weiss, and Pfeiffer syndromes, missense changes, insertions, and a deletion due to alternative RNA splicing
Names used: fibroblast growth factor receptor 2

Oldridge, M.; Lunt, P.W.; Zackai, E.H.; McDonald-McGinn, D.M.; Muenke, M.; Moloney, D.M.; Twigg, S.R.; Heath, J.K.; Howard, T.D.; Hoganson, G.; Gagnon, D.M.; Jabs, E.W.; Wilkie, A.O. Genotype-phenotype correlation for nucleotide substitutions in the IgII-IgIII linker of FGFR2 (1997), Hum. Mol. Genet., 6, 137-143.
Organisms: Homo sapiens
Protein: FGFR2 (P21802)
Variants: Apert syndrome is characterised by syndactyly of the hands and feet, recurrent mutations of a serine-proline dipeptide, either Ser252Trp or Pro253Arg, in the linker between the IgII and IgIII extracellular immunoglobulin-like domains. A C to T mutation that predicts a Ser252Leu substitution, ascertained in a boy with mild Crouzon syndrome is also present in three clinically normal members of his family. A CG to TT mutation that predicts a Ser252Phe substitution results in a phenotype consistent with Apert syndrome. Finally, a CGC to TCT mutation that predicts a double amino acid substitution, Ser252Phe and Pro253Ser, causes a Pfeiffer syndrome variant with mild craniosynostosis, broad thumbs and big toes, fixed extension of several digits, and only minimal cutaneous syndactyly
Names used: fibroblast growth factor receptor 2

Oldridge, M.; Wilkie, A.O.; Slaney, S.F.; Poole, M.D.; Pulleyn, L.J.; Rutland, P.; Hockley, A.D.; Wake, M.J.; Goldin, J.H.; Winter, R.M.; et al. Mutations in the third immunoglobulin domain of the fibroblast growth factor receptor-2 gene in Crouzon syndrome (1995), Hum. Mol. Genet., 4, 1077-1082.
Organisms: Homo sapiens
Protein: FGFR2 (P21802)
Variants: mutations in the third immunoglobulin domain of the fibroblast growth factor receptor-2 gene in Crouzon syndrome
Names used: fibroblast growth factor receptor 2

Pulleyn, L.J.; Reardon, W.; Wilkes, D.; Rutland, P.; Jones, B.M.; Hayward, R.; Hall, C.M.; Brueton, L.; Chun, N.; Lammer, E.; Malcolm, S.; Winter, R.M. Spectrum of craniosynostosis phenotypes associated with novel mutations at the fibroblast growth factor receptor 2 locus (1996), Eur. J. Hum. Genet., 4, 283-291.
Organisms: Homo sapiens
Protein: FGFR2 (P21802)
Variants: FGFR2 mutations associated with a spectrum of craniosyostosis phenotypes: tyrosine 105 to cysteine, glycine 338 to glutamic acid, serine 351 to cysteine and glycine 384 to arginine
Names used: fibroblast growth factor receptor 2

Reardon, W.; Winter, R.M.; Rutland, P.; Pulleyn, L.J.; Jones, B.M.; Malcolm, S. Mutations in the fibroblast growth factor receptor 2 gene cause Crouzon syndrome (1994), Nat. Genet., 8, 98-103.
Organisms: Homo sapiens
Protein: FGFR2 (P21802)
Variants: mutations in the fibroblast growth factor receptor 2 gene cause Crouzon syndrome
Names used: fibroblast growth factor receptor 2

Rutland, P.; Pulleyn, L.J.; Reardon, W.; Baraitser, M.; Hayward, R.; Jones, B.; Malcolm, S.; Winter, R.M.; Oldridge, M.; Slaney, S.F.; et al. Identical mutations in the FGFR2 gene cause both Pfeiffer and Crouzon syndrome phenotypes (1995), Nat. Genet., 9, 173-176.
Organisms: Homo sapiens
Protein: FGFR2 (P21802)
Variants: identical mutations in the FGFR2 gene cause both Pfeiffer and Crouzon syndrome phenotypes
Names used: fibroblast growth factor receptor 2

Seno, M.; Sasada, R.; Watanabe, T.; Ishimaru, K.; Igarashi, K. Two cDNAs encoding novel human FGF receptor (1991), Biochim. Biophys. Acta, 1089, 244-246.
Organisms: Homo sapiens
Protein: FGFR2 (P21802)
Cloning: expressed in COS cells; expression in COS cells
Names used: fibroblast growth factor receptor 2; fibroblast growth factor receptor BFR-2

Steinberger, D.; Collmann, H.; Schmalenberger, B.; Muller, U. A novel mutation (a886g) in exon 5 of FGFR2 in members of a family with Crouzon phenotype and plagiocephaly (1997), J. Med. Genet., 34, 420-422.
Organisms: Homo sapiens
Protein: FGFR2 (P21802)
Variants: A to G transition is found at position 886 in exon 5 of the fibroblast growth factor receptor 2 in members of a family with Crouzon phenotype and plagiocephaly
Names used: fibroblast growth factor receptor 2

Steinberger, D.; Mulliken, J.B.; Muller, U. Crouzon syndrome: previously unrecognized deletion, duplication, and point mutation within FGFR2 gene (1996), Hum. Mutat., 8, 386-390.
Organisms: Homo sapiens
Protein: FGFR2 (P21802)
Variants: Crouzon syndrome: deletion, duplication, and point mutation within FGFR2 gene
Names used: fibroblast growth factor receptor 2

Steinberger, D.; Vriend, G.; Mulliken, J.B.; Muller, U. The mutations in FGFR2-associated craniosynostoses are clustered in five structural elements of immunoglobulin-like domain III of the receptor (1998), Hum. Genet., 102, 145-150.
Organisms: Homo sapiens
Protein: FGFR2 (P21802)
Variants: the mutations in FGFR2-associated craniosynostoses are clustered in five structural elements of immunoglobulin-like domain III of the receptor
Names used: fibroblast growth factor receptor 2

Tartaglia, M.; Valeri, S.; Velardi, F.; Di Rocco, C.; Battaglia, P.A. Trp290Cys mutation in exon IIIa of the fibroblast growth factor receptor 2 (FGFR2) gene is associated with Pfeiffer syndrome (1997), Hum. Genet., 99, 602-606.
Organisms: Homo sapiens
Protein: FGFR2 (P21802)
Variants: Trp290Cys mutation in exon IIIa of the fibroblast growth factor receptor 2 gene is associated with Pfeiffer syndrome
Names used: fibroblast growth factor receptor 2

Tsai, F.J.; Hwu, W.L.; Lin, S.P.; Chang, J.G.; Wang, T.R.; Tsai, C.H. Two common mutations 934C to G and 937C to G of fibroblast growth factor receptor 2 (FGFR2) gene in Chinese patients with Apert syndrome (1998), Hum. Mutat., Suppl 1, S18-19.
Organisms: Homo sapiens
Protein: FGFR2 (P21802)
Variants: mutations 934C to G and 937C to G of fibroblast growth factor receptor 2 gene in Chinese patients with Apert syndrome
Names used: fibroblast growth factor receptor 2

Wilkie, A.O.; Slaney, S.F.; Oldridge, M.; Poole, M.D.; Ashworth, G.J.; Hockley, A.D.; Hayward, R.D.; David, D.J.; Pulleyn, L.J.; Rutland, P.; et al. Apert syndrome results from localized mutations of FGFR2 and is allelic with Crouzon syndrome (1995), Nat. Genet., 9, 165-172.
Organisms: Homo sapiens
Protein: FGFR2 (P21802)
Variants: Apert syndrome results from localized mutations of FGFR2 and is allelic with Crouzon syndrome

Kornbluth, S.; Paulson, K.E.; Hanafusa, H. Novel tyrosine kinase identified by phosphotyrosine antibody screening of cDNA libraries (1988), Mol. Cell. Biol., 8, 5541-5544.
Organisms: Mus musculus
Protein: Fgfr2 (P21803)
Cloning: identification of the gene
Names used: fibroblast growth factor receptor 2

Mansukhani, A.; Dell'Era, P.; Moscatelli, D.; Kornbluth, S.; Hanafusa, H.; Basilico, C. Characterization of the murine BEK fibroblast growth factor (FGF) receptor: activation by three members of the FGF family and requirement for heparin (1992), Proc. Natl. Acad. Sci. USA, 89, 3305-3309.
Organisms: Mus musculus
Protein: Fgfr2 (P21803)
Activators (+): the BEK receptor, like FLG, also requires an interaction with heparan sulfate proteoglycans to facilitate binding to its ligands
Localisation: membrane
Cloning: bek cDNA expression in receptor-negative Chinese hamster ovary cells and in 32D myeloid cells
Names used: BEK/FGFR-2 receptor; fibroblast growth factor receptor 2

Miki, T.; Fleming, T.P.; Bottaro, D.P.; Rubin, J.S.; Ron, D.; Aaronson, S.A. Expression cDNA cloning of the KGF receptor by creation of a transforming autocrine loop (1991), Science, 251, 72-75.
Organisms: Mus musculus
Protein: Fgfr2 (P21803)
Cloning: expression cDNA cloning of the KGF receptor by creation of a transforming autocrine loop
Names used: fibroblast growth factor receptor 2; Keratinocyte growth factor receptor; KGF receptor

Raz, V.; Kelman, Z.; Avivi, A.; Neufeld, G.; Givol, D.; Yarden, Y. PCR-based identification of new receptors: molecular cloning of a receptor for fibroblast growth factors (1991), Oncogene, 6, 753-760.
Organisms: Mus musculus
Protein: Fgfr2 (P21803)
Names used: fibroblast growth factor receptor 2

Twigg, S.R.; Burns, H.D.; Oldridge, M.; Heath, J.K.; Wilkie, A.O. Conserved use of a non-canonical 5' splice site (/GA) in alternative splicing by fibroblast growth factor receptors 1, 2 and 3 (1998), Hum. Mol. Genet., 7, 685-691.
Organisms: Mus musculus
Protein: Fgfr2 (P21803)
Names used: fibroblast growth factor receptor 2

Lee, P.L.; Johnson, D.E.; Cousens, L.S.; Fried, V.A.; Williams, L.T. Purification and complementary DNA cloning of a receptor for basic fibroblast growth factor (1989), Science, 245, 57-60.
Organisms: Gallus gallus
Protein: FGFR1 (P21804)
Localisation: membrane (transmembrane protein)
Names used: basic fibroblast growth factor receptor 1

Pasquale, E.B.; Singer, S.J. Identification of a developmentally regulated protein-tyrosine kinase by using anti-phosphotyrosine antibodies to screen a cDNA expression library (1989), Proc. Natl. Acad. Sci. USA, 86, 5449-5453.
Organisms: Gallus gallus
Protein: FGFR1 (P21804)
Localisation: membrane (transmembrane protein)
Names used: basic fibroblast growth factor receptor 1

Katoh, M.; Yazaki, Y.; Sugimura, T.; Terada, M. c-erbB3 gene encodes secreted as well as transmembrane receptor tyrosine kinase (1993), Biochem. Biophys. Res. Commun., 192, 1189-1197.
Organisms: Homo sapiens
Protein: ERBB3 (P21860)
Localisation: membrane (transmembrane protein)
Names used: receptor protein-tyrosine kinase erbB-3

Kraus, M.H.; Issing, W.; Miki, T.; Popescu, N.C.; Aaronson, S.A. Isolation and characterization of ERBB3, a third member of the ERBB/epidermal growth factor receptor family: evidence for overexpression in a subset of human mammary tumors (1989), Proc. Natl. Acad. Sci. USA, 86, 9193-9197.
Organisms: Homo sapiens
Protein: ERBB3 (P21860)
Localisation: membrane (transmembrane protein)
Source tissue: breast cancer cell line (markedly elevated ERBB3 mRNA levels are demonstrated in certain human mammary tumor cell lines); carcinoma cell line; gastric cancer cell; LK63 cell; normal tissues of epithelial origin; ovarian cancer cell; sarcoma cell line
Names used: receptor protein-tyrosine kinase erbB-3

Plowman, G.D.; Whitney, G.S.; Neubauer, M.G.; Green, J.M.; McDonald, V.L.; Todaro, G.J.; Shoyab, M. Molecular cloning and expression of an additional epidermal growth factor receptor-related gene (1990), Proc. Natl. Acad. Sci. USA, 87, 4905-4909.
Organisms: Homo sapiens
Protein: ERBB3 (P21860)
Source tissue: cell culture (carcinoma cell line); cell culture (K562 erythroleukemia cells); cell culture (K-562 leukemia cells)
Cloning: expression in COS cells
Names used: HER3/ERRB3; receptor protein-tyrosine kinase erbB-3

Musci, T.J.; Amaya, E.; Kirschner, M.W. Regulation of the fibroblast growth factor receptor in early Xenopus embryos (1990), Proc. Natl. Acad. Sci. USA, 87, 8365-8369.
Organisms: Xenopus laevis
Protein: fgfr1 (P22182)
Source tissue: embryo; oocyte
Names used: fibroblast growth factor receptor 1

Kostrzewa, M.; Muller, U. Genomic structure and complete sequence of the human FGFR4 gene (1998), Mamm. Genome, 9, 131-135.
Organisms: Homo sapiens
Protein: FGFR4 (P22455)
Cloning: genomic structure
Names used: fibroblast growth factor receptor 4

Partanen, J.; Makela, T.P.; Alitalo, R.; Lehvaslaiho, H.; Alitalo, K. Putative tyrosine kinases expressed in K-562 human leukemia cells (1990), Proc. Natl. Acad. Sci. USA, 87, 8913-8917.
Organisms: Homo sapiens
Protein: FGFR4 (P22455), FGFR3 (P22607)
Source tissue: cell culture; epithelium; epithelium (epithelial cell line B5/589)
Cloning: coronal synostosis is due to the mutation Pro250Arg in the fibroblast growth factor receptor 3 gene
Names used: fibroblast growth factor receptor 3; fibroblast growth factor receptor 4

Partanen, J.; Makela, T.P.; Eerola, E.; Korhonen, J.; Hirvonen, H.; Claesson-Welsh, L.; Alitalo, K. FGFR-4, a novel acidic fibroblast growth factor receptor with a distinct expression pattern (1991), EMBO J., 10, 1347-1354.
Organisms: Homo sapiens
Protein: FGFR4 (P22455)
Natural substrates and products: FGFR-4 binds acidic fibroblast growth factor with high affinity but does not bind basic fibroblast growth factor
Source tissue: fetus (FGFR-4 is expressed as a 3.0 kb mRNA in the adrenal, lung, kidney, liver, pancreas, intestine, striated muscle and spleen tissues of human fetuses)
Cloning: expression in COS cells
Names used: FGFR-4; fibroblast growth factor receptor 4

Ron, D.; Reich, R.; Chedid, M.; Lengel, C.; Cohen, O.E.; Chan, A.M.; Neufeld, G.; Miki, T.; Tronick, S.R. Fibroblast growth factor receptor 4 is a high affinity receptor for both acidic and basic fibroblast growth factor but not for keratinocyte growth factor (1993), J. Biol. Chem., 268, 5388-5394.
Organisms: Homo sapiens
Protein: FGFR4 (P22455)
Natural substrates and products: high affinity receptor for both acidic and basic fibroblast growth factor but not for keratinocyte growth factor
Source tissue: cell culture (epithelial cell line B5/589)
Names used: fibroblast growth factor receptor 4

Bellus, G.A.; Hefferon, T.W.; Ortiz de Luna, R.I.; Hecht, J.T.; Horton, W.A.; Machado, M.; Kaitila, I.; McIntosh, I.; Francomano, C.A. Achondroplasia is defined by recurrent G380R mutations of FGFR3 (1995), Am. J. Hum. Genet., 56, 368-373.
Organisms: Homo sapiens
Protein: FGFR3 (P22607)
Localisation: membrane
Variants: achondroplasia is defined by recurrent G380R mutations of FGFR3
Names used: FGFR3; fibroblast growth factor receptor 3

Bellus, G.A.; McIntosh, I.; Smith, E.A.; Aylsworth, A.S.; Kaitila, I.; Horton, W.A.; Greenhaw, G.A.; Hecht, J.T.; Francomano, C.A. A recurrent mutation in the tyrosine kinase domain of fibroblast growth factor receptor 3 causes hypochondroplasia (1995), Nat. Genet., 10, 357-359.
Organisms: Homo sapiens
Protein: FGFR3 (P22607)
Variants: a recurrent mutation in the tyrosine kinase domain of fibroblast growth factor receptor 3 causes hypochondroplasia. This mutation causes a C to A transversion at nucleotide 1620, resulting in an Asn540Lys substitution in the proximal tyrosine kinase domain
Names used: FGFR3; fibroblast growth factor receptor 3

Cappellen, D.; De Oliveira, C.; Ricol, D.; de Medina, S.; Bourdin, J.; Sastre-Garau, X.; Chopin, D.; Thiery, J.P.; Radvanyi, F. Frequent activating mutations of FGFR3 in human bladder and cervix carcinomas (1999), Nat. Genet., 23, 18-20.
Organisms: Homo sapiens
Protein: FGFR3 (P22607)
Variants: frequent activating mutations of FGFR3 in human bladder and cervix carcinomas
Names used: FGFR3; fibroblast growth factor receptor 3

Deutz-Terlouw, P.P.; Losekoot, M.; Aalfs, C.M.; Hennekam, R.C.; Bakker, E. Asn540Thr substitution in the fibroblast growth factor receptor 3 tyrosine kinase domain causing hypochondroplasia (1998), Hum. Mutat., Suppl 1, S62-65.
Organisms: Homo sapiens
Protein: FGFR3 (P22607)
Variants: Asn540Thr substitution in the fibroblast growth factor receptor 3 tyrosine kinase domain causes hypochondroplasia
Names used: FGFR3; fibroblast growth factor receptor 3

Katsumata, N.; Kuno, T.; Miyazaki, S.; Mikami, S.; Nagashima-Miyokawa, A.; Nimura, A.; Horikawa, R.; Tanaka, T. G370C mutation in the FGFR3 gene in a Japanese patient with thanatophoric dysplasia (1998), Endocr. J., 45, S171-174.
Organisms: Homo sapiens
Protein: FGFR3 (P22607)
Variants: G370C mutation in the FGFR3 gene in a Japanese patient with thanatophoric dysplasia
Names used: FGFR3; fibroblast growth factor receptor 3

Keegan, K.; Johnson, D.E.; Williams, L.T.; Hayman, M.J. Isolation of an additional member of the fibroblast growth factor receptor family, FGFR-3 (1991), Proc. Natl. Acad. Sci. USA, 88, 1095-1099.
Organisms: Homo sapiens
Protein: FGFR3 (P22607)
Names used: FGFR3; fibroblast growth factor receptor 3

Meyers, G.A.; Orlow, S.J.; Munro, I.R.; Przylepa, K.A.; Jabs, E.W. Fibroblast growth factor receptor 3 (FGFR3) transmembrane mutation in Crouzon syndrome with acanthosis nigricans (1995), Nat. Genet., 11, 462-464.
Organisms: Homo sapiens
Protein: FGFR3 (P22607)
Names used: FGFR3; fibroblast growth factor receptor 3

Muenke, M.; Gripp, K.W.; McDonald-McGinn, D.M.; Gaudenz, K.; Whitaker, L.A.; Bartlett, S.P.; Markowitz, R.I.; Robin, N.H.; Nwokoro, N.; Mulvihill, J.J.; Losken, H.W.; Mulliken, J.B.; Guttmacher, A.E.; Wilroy, R.S.; Clarke, L.A.; Hollway, G.; Ades, L.C.; Haan, E.A.; Mulley, J.C.; Cohen, M.M., Jr.; Bellus, G.A.; Francomano, C.A.; Moloney, D.M.; Wall, S.A.; Wilkie, A.O.; et al. A unique point mutation in the fibroblast growth factor receptor 3 gene (FGFR3) defines a new craniosynostosis syndrome (1997), Am. J. Hum. Genet., 60, 555-564.
Organisms: Homo sapiens
Protein: FGFR3 (P22607)
Variants: FGFR3 transmembrane domain mutation, Ala391Glu, in three unrelated families with Crouzon syndrome and acanthosis nigricans, a specific skin disorder of hyperkeratosis and hyperpigmentation
Names used: fibroblast growth factor receptor 3

Murgue, B.; Tsunekawa, S.; Rosenberg, I.; deBeaumont, M.; Podolsky, D.K. Identification of a novel variant form of fibroblast growth factor receptor 3 (FGFR3 IIIb) in human colonic epithelium (1994), Cancer Res., 54, 5206-5211.
Organisms: Homo sapiens
Protein: FGFR3 (P22607)
Source tissue: epithelium (colonic epithelium)
Post-translational modification: glycoprotein
Cloning: expression in COS cells
Names used: fibroblast growth factor receptor 3

Rousseau, F.; Bonaventure, J.; Legeai-Mallet, L.; Pelet, A.; Rozet, J.M.; Maroteaux, P.; Le Merrer, M.; Munnich, A. Mutations in the gene encoding fibroblast growth factor receptor-3 in achondroplasia (1994), Nature, 371, 252-254.
Organisms: Homo sapiens
Protein: FGFR3 (P22607)
Variants: mutations in the gene encoding fibroblast growth factor receptor-3 in achondroplasia
Names used: fibroblast growth factor receptor 3

Rousseau, F.; el Ghouzzi, V.; Delezoide, A.L.; Legeai-Mallet, L.; Le Merrer, M.; Munnich, A.; Bonaventure, J. Missense FGFR3 mutations create cysteine residues in thanatophoric dwarfism type I (TD1) (1996), Hum. Mol. Genet., 5, 509-512.
Organisms: Homo sapiens
Protein: FGFR3 (P22607)
Localisation: membrane (transmembrane protein); two alternative exons, IIIb and IIIc, encode the C-terminal half of Ig domain 3. The alternative splicing choice between IIIb and IIIc exons of the FGFR-3 is not strictly tissue-specific: epithelial cells show exclusively IIIb transcripts while fibroblastic cells show a mixture of IIIb and IIIc transcripts
Variants: thanatophoric dwarfism (TD) is a sporadic lethal skeletal dysplasia with micromelic shortening of the limbs, macrocephaly, platyspondyly and reduced thoracic cavity. Identification of FGFR3 mutations in 25 of 26 thanatophoric dwarfism cases. Two novel missense mutations, Y373C and G370C, are detected in 8/26 and 1/26 thanatophoric dwarfism 1 cases respectively. Both mutations create cysteine residues in the juxta extramembrane domain of the receptor. Sixteen cases carry the previously reported R248C mutation - 9/26 cases, S249C - 2/26 cases, or stop codon FGFR3 mutations, 5/26 cases
Names used: fibroblast growth factor receptor 3